Relations of Homo sapiens CTXND1 in Comparative Toxicogenomics Database, through Pathway Commons

CTXND1 is affected by aristolochic acid A [PMID 33212167].